A KEGG ortholog group

Functional classification:
- KEGG Orthology (KO) > Brite Hierarchies > Protein families: metabolism > Cytochrome P450
- Enzymes > 1. Oxidoreductases > 1.14  Acting on paired donors, with incorporation or reduction of molecular oxygen > 1.14.14  With reduced flavin or flavoprotein as one donor, and incorporation of one atom of oxygen into the other donor > 1.14.14.132  this ortholog
- Cytochrome P450 > Cytochrome P450, plant type > CYP82 family

This ortholog is (-)-4'-demethyl-deoxypodophyllotoxin 4-hydroxylase.
KEGG ortholog K21206
Symbol: CYP82D61
EC: 1.14.14.132

References:
- Lau W and Sattely ES. Six enzymes from mayapple that complete the biosynthetic pathway to the etoposide aglycone. Science 349:1224-8 (2015) doi:10.1126/science.aac7202
